Causal activity model. Organism: Danio rerio.

1. activity of myh7l [mutant phenotype: PMID 34935644]
   is causally upstream of or within regulation of cardiac muscle hypertrophy [mutant phenotype: PMID 34935644]

Gene products: myh7l

Model: Cardiac muscle hypertrophy enabled by myh7l Drer